EC 1.1.1.354: farnesol dehydrogenase (NAD(+))

Other names: NAD(+)-farnesol dehydrogenase
Class: Oxidoreductases (EC 1.-.-.-) > Acting on the CH-OH group of donors (EC 1.1.-.-) > With NAD(+) or NADP(+) as acceptor (EC 1.1.1.-)
Reaction catalysed:
- (2E,6E)-farnesol + NAD(+) = (2E,6E)-farnesal + NADH + H(+)
Rhea reactions: (2E,6E)-farnesol + NAD(+) = (2E,6E)-farnesal + NADH + H(+) (RHEA:37167)
Comments:
- The enzyme from the prune mite Carpoglyphus lactis also acts on geraniol with greater activity (cf. 1.1.1.347).
- Unlike EC 1.1.1.216, this enzyme cannot use NADP(+) as cofactor.
Cofactors recorded on its proteins: Zn(2+) (1)

Swiss-Prot proteins (1 in 1 organisms):
- Carpoglyphus lactis (Dried fruit mite) (Acarus lactis): gedh (B2NI93)
